Pathway: tRNA-queuosine biosynthesis
Organism: Photobacterium profundum (strain SS9)

Class: tRNA modification

Member: S-adenosylmethionine:tRNA ribosyltransferase-isomerase, gene queA (PBPRA0742), UniProt Q6LU70, EC 2.4.99.17
  7-aminomethyl-7-carbaguanosine(34) in tRNA + S-adenosyl-L-methionine = epoxyqueuosine(34) in tRNA + adenine + L-methionine + 2 H(+) [RHEA:32155]
  Location: Cytoplasm
  Function: Transfers and isomerizes the ribose moiety from AdoMet to the 7-aminomethyl group of 7-deazaguanine (preQ1-tRNA) to give epoxyqueuosine (oQ-tRNA).
  Evidence for the pathway: by sequence model
Member: NADPH-dependent 7-cyano-7-deazaguanine reductase, gene queF (PBPRA2982), UniProt Q6LN10, EC 1.7.1.13
  7-aminomethyl-7-carbaguanine + 2 NADP(+) = 7-cyano-7-carbaguanine + 2 NADPH + 3 H(+) [RHEA:13409]
  Location: Cytoplasm
  Function: Catalyzes the NADPH-dependent reduction of 7-cyano-7-deazaguanine (preQ0) to 7-aminomethyl-7-deazaguanine (preQ1).
  Evidence for the pathway: by sequence model
Member: Queuine tRNA-ribosyltransferase, gene tgt (PBPRA0743), UniProt Q6LU69, EC 2.4.2.29
  7-aminomethyl-7-carbaguanine + guanosine(34) in tRNA = 7-aminomethyl-7-carbaguanosine(34) in tRNA + guanine [RHEA:24104]
  Cofactors: Zn(2+)
  Function: Catalyzes the base-exchange of a guanine (G) residue with the queuine precursor 7-aminomethyl-7-deazaguanine (PreQ1) at position 34 (anticodon wobble position) in tRNAs with GU(N) anticodons (tRNA-Asp, -Asn, -His and -Tyr). Catalysis occurs through a double-displacement mechanism. The nucleophile active site attacks the C1' of nucleotide 34 to detach the guanine base from the RNA, forming a covalent enzyme-RNA intermediate. The proton acceptor active site deprotonates the incoming PreQ1, allowing a nucleophilic attack on the C1' of the ribose to form the product. After dissociation, two additional enzymatic reactions on the tRNA convert PreQ1 to queuine (Q), resulting in the hypermodified nucleoside queuosine (7-(((4,5-cis-dihydroxy-2-cyclopenten-1-yl)amino)methyl)-7-deazaguanosine).
  Evidence for the pathway: by sequence model
